DDOST (Homo sapiens): relations recorded in Recon X
These relations were computed from reaction records, so a cited paper may support only one of the underlying steps.

DDOST catalyses a step that follows the step catalysed by ALG8 [PMID 8413235, 9367678].
DDOST catalyses a step that precedes the step catalysed by DOLPP1 [PMID 12137737]; MOGS [PMID 8413235, 9367678].
DDOST controls production of dolichyl diphosphate [PMID 8413235, 9367678].
DDOST is in a complex with DAD1 [PMID 12887896, 14681455, 27085638, 31831667]; RPN1 [PMID 12887896, 14681455, 22016385, 27085638, 31831667]; RPN2 [PMID 12887896, 14681455, 22016385, 27085638, 31831667].